L-histidine degradation into L-glutamate in Staphylococcus saprophyticus subsp. saprophyticus (strain ATCC 15305 / DSM 20229 / NCIMB 8711 / NCTC 7292 / S-41)

Class: Amino-acid degradation

Sub-pathway: N-formimidoyl-L-glutamate from L-histidine
Step 1 of 3: Histidine ammonia-lyase, gene hutH (SSP0008), UniProt Q4A173, EC 4.3.1.3
  L-histidine = trans-urocanate + NH4(+) [RHEA:21232]
  Location: Cytoplasm
  Evidence for the pathway: by sequence model
Step 2 of 3: Urocanate hydratase, gene hutU (SSP0572), UniProt Q49ZQ7, EC 4.2.1.49
  4-imidazolone-5-propanoate = trans-urocanate + H2O [RHEA:13101]
  Cofactors: NAD(+)
  Location: Cytoplasm
  Evidence for the pathway: by sequence model
Step 3 of 3: Imidazolonepropionase, gene hutI (SSP0573), UniProt Q49ZQ6, EC 3.5.2.7
  4-imidazolone-5-propanoate + H2O = N-formimidoyl-L-glutamate [RHEA:23660]
  Cofactors: Zn(2+), Fe(3+)
  Location: Cytoplasm
  Evidence for the pathway: by sequence model
